Cocaine esterase (CES2, UniProt O00748)

Organism: Homo sapiens
EC: 3.1.1.84; 3.1.1.1; 3.1.1.56

Function
Involved in the detoxification of xenobiotics and in the activation of ester and amide prodrugs. Shows high catalytic efficiency for hydrolysis of cocaine, 4-methylumbelliferyl acetate, heroin and 6-monoacetylmorphine.

Reactions catalysed
Irinotecan + Water => SN-38 + Carboxylate
Heroin + Water => 6-Acetylmorphine + Acetic acid
6-Acetylmorphine + Water => Morphine + Acetic acid
Mycophenolate mofetil + Water => Mycophenolic acid + N-(2-Hydroxyethyl)-morpholine
Mycophenolate mofetil => N-(2-Carboxymethyl)-morpholine + N-(2-Hydroxyethyl)-morpholine + N-(2-Hydroxyethyl)-morpholine N-oxide
Mycophenolate mofetil => N-(2-Hydroxyethyl)-morpholine
Mycophenolate mofetil => N-(2-Hydroxyethyl)-morpholine N-oxide
NPC + Water => SN-38 + Carboxylate